MNXR129741: UMP/CMP kinase

Reaction: beta-L-2',3'-Dideoxy-3'-thiacytidine-diphosphate (MNXM164599) + ADP (MNXM40333) = beta-L-2',3'-Dideoxy-3'-thiacytidine-monophosphate (MNXM167305) + ATP (MNXM3)
Not balanced or not checked.
Compounds:
- beta-L-2',3'-Dideoxy-3'-thiacytidine-diphosphate (MNXM164599; sabiorkM:21232)
- ADP (MNXM40333; chebi:456216), C10H12N5O10P2, charge -3, SMILES NC1=NC=NC2=C1N=CN2[C@@H]1O[C@H](COP(=O)([O-])OP(=O)([O-])[O-])[C@@H](O)[C@H]1O
- beta-L-2',3'-Dideoxy-3'-thiacytidine-monophosphate (MNXM167305; sabiorkM:25382)
- ATP (MNXM3; chebi:30616), C10H12N5O13P3, charge -4, SMILES NC1=NC=NC2=C1N=CN2[C@@H]1O[C@H](COP(=O)([O-])OP(=O)([O-])OP(=O)([O-])[O-])[C@@H](O)[C@H]1O
EC numbers: 2.7.4.14 (UMP/CMP kinase)

The same reaction in each source database:
- SABIO-RK 10464: ATP + beta-L-2',3'-Dideoxy-3'-thiacytidine-monophosphate = ADP + beta-L-2',3'-Dideoxy-3'-thiacytidine-diphosphate
